Riboflavin biosynthesis in Cupriavidus necator (strain ATCC 17699 / DSM 428 / KCTC 22496 / NCIMB 10442 / H16 / Stanier 337) (Ralstonia eutropha)

Class: Cofactor biosynthesis

Sub-pathway: riboflavin from 2-hydroxy-3-oxobutyl phosphate and 5-amino-6-(D-ribitylamino)uracil
Step 1 of 2: 6,7-dimethyl-8-ribityllumazine synthase, gene ribH (H16_A2855), UniProt Q0K7T9, EC 2.5.1.78
  (2S)-2-hydroxy-3-oxobutyl phosphate + 5-amino-6-(D-ribitylamino)uracil = 6,7-dimethyl-8-(1-D-ribityl)lumazine + phosphate + 2 H2O + H(+) [RHEA:26152]
  Evidence for the pathway: by sequence model
